Two faces of Hippo: targeting the Hippo pathway for regenerative medicine and cancer treatment
The two faces of Hippo: targeting the Hippo pathway for regenerative medicine and cancer treatment. Randy Johnson, et al. Nat Rev Drug Discov. ;13(1):63-79. PMC4167640, Figure 1

Schematics of the core pathway components and how they interact. (A) When the Hippo pathway is ON, MST1/2 phosphorylate SAV1 and together they phosphorylate and activate MOB1A/B and LATS1/2, which then phosphorylate YAP and TAZ. Phosphorylated YAP and TAZ are sequestered in the cytoplasm by the 14-3-3 phosphopeptide binding proteins and shunted for proteasomal degradation. As a result, the TEAD transcription factors associate with VGL4 and suppress target gene expression. (B) When the Hippo pathway is OFF, the MST1/2 and LATS1/2 kinases are inactive, YAP and TAZ are not phosphorylated and accumulate in the nucleus where they displace VGL4 and complex with TEADs. YAP and TAZ are transcriptional co-activators and in complex with TEADs promote the expression of target genes.

Possible Homo sapiens genes, matched automatically to the figure's text: MST1, SAV1, MOB1A, MOB1B, LATS2, LATS1
